Ortholog: paired amphipathic helix protein Sin3a
KEGG ortholog K11644
Symbol: SIN3A

## Pathways
  Mitophagy - yeast (map04139)
  TGF-beta signaling pathway (map04350)
  Thyroid hormone signaling pathway (map04919)
  Huntington disease (map05016)
  Epstein-Barr virus infection (map05169)
  Transcriptional misregulation in cancer (map05202)

## Diseases
  Chromosome 15q24 microdeletion syndrome (H01861)

## Functional classification
  KEGG Orthology (KO) > Brite Hierarchies > Protein families: genetic information processing > Chromosome and associated proteins
  Chromosome and associated proteins > Eukaryotic type > Histone modification proteins > HDAC complexes > Sin3A-HDAC complex
  Chromosome and associated proteins > Eukaryotic type > Histone modification proteins > HDAC complexes > REST complex
  Chromosome and associated proteins > Eukaryotic type > Heterochromatin formation proteins > Other heterochromatin formation proteins

## Genes in model organisms
  Homo sapiens (human): SIN3A
  Mus musculus (house mouse): Sin3a
  Drosophila melanogaster (fruit fly): Sin3A
  Caenorhabditis elegans (nematode): sin-3
  Saccharomyces cerevisiae (budding yeast): SIN3
  Arabidopsis thaliana (thale cress): SNL6, SNL3, SNL5, SNL4, SNL1, SNL2
  Rattus norvegicus (rat): Sin3a
  Danio rerio (zebrafish): sin3ab, sin3aa
  Schizosaccharomyces pombe (fission yeast): pst1
  Oryza sativa japonica (Japanese rice): 4326133, 4337520, 4339773

## References
  Hayakawa T and Nakayama J. Physiological roles of class I HDAC complex and histone demethylase. J Biomed Biotechnol 2011:129383 (2011) doi:10.1155/2011/129383
  Yang X et al. Recruitment of O-GlcNAc transferase to promoters by corepressor mSin3A: coupling protein O-GlcNAcylation to transcriptional repression. Cell 110:69-80 (2002) doi:10.1016/S0092-8674(02)00810-3
  Stephan O and Koch C. Sin3 is involved in cell size control at Start in Saccharomyces cerevisiae. FEBS J 276:3810-24 (2009) doi:10.1111/j.1742-4658.2009.07095.x
